Some of the stress response transcription factor pathways with homologs in N
Environmental sensing and response genes in Cnidaria: the chemical defensome in the sea anemone Nematostella vectensis. J.V. Goldstone. Cell Biol Toxicol. ;24(6):483-502. PMC2811067, F2

Some of the stress response transcription factor pathways with homologs in N. vectensis. Hypoxia activates both the HIF1α and MTF1 pathway, metal stress activates MTF1, oxidative stress activates the NRF2 pathway (as well as others, not shown), and organic xenobiotics activate AHR or various NRs. These transcription factors have specific response elements (REs) in the regulatory regions of responsive genes, including hypoxida RE (HRE; HIF1α/ARNT), metal RE (MRE; MTF1), antioxidant RE (ARE; NRF2), xenobiotic RE (XRE; AHR/ARNT), and specific NR-REs (e.g. estrogen response elements).

Possible Homo sapiens genes, matched automatically to the figure's text: AHR, HIF1A, ARNT, MAF, KEAP1
